Ligand: bepridil
Type: synthetic organic, approved drug

Targets:
- KNa1.1 [Kcnt1] (gating inhibitor; pIC50 5.0-6.0; rat; PMID 16876206)
- Kv7.4 [KCNQ4] (channel blocker; pIC50 5.0; human; PMID 11245603)